# Novclobiocin 105
KEGG compound C12472

Properties
  Formula: C28H30ClNO10
  Exact mass: 575.1558
  Mol weight: 575.99

Reactions
  Chlorobiocic acid + dTDP-5-dimethyl-L-lyxose <=> Novclobiocin 105 + dTDP (R06773)
  Novclobiocin 105 + S-Adenosyl-L-methionine <=> Novclobiocin 104 + S-Adenosyl-L-homocysteine (R06774)

Pathways
  Novobiocin biosynthesis (map00401)
  Biosynthesis of secondary metabolites (map01110)

Classification
  Glycosides > O-glycosides > Coumarin glycosides

Cross-references
  PubChem: 582862
  NIKKAJI: J2.783.683F
